Curated chemical-gene interactions, Comparative Toxicogenomics Database
Organism: organism not stated

Effects on cell and tissue processes:
- the compound results in decreased electron transport chain (PMID 10348748, 10447880, 7726490)
- the compound results in decreased regulation of mitochondrial membrane potential (PMID 10348748, 10447880)
- Proguanil promotes the reaction [the compound results in decreased regulation of mitochondrial membrane potential] (PMID 10348748)

Compound: Atovaquone (MeSH D053626)
